Homocystine (cpd01251) in ModelSEED biochemistry

formula C8H16N2O4S2, charge 0, mass 268.0; SMILES [NH3+][C@@H](CCSSCC[C@H]([NH3+])C(=O)[O-])C(=O)[O-]; InChIKey ZTVZLYBCZNMWCF-WDSKDSINSA-N

Synonyms: 4,4'-Dithiobis(2-aminobutyric acid); L,L-homocystine; L-Homocystine; L-homocystine zwitterion

KEGG C01817; MetaCyc HOMOCYSTINE; ChEBI 140613

Formed in:
- 2 Homocysteine => 2 GSH + Homocystine (rxn43652, EC 1.8.4.1)
- H2O [inside] + ATP [inside] + Homocystine [outside] => ADP [inside] + Phosphate [inside] + H+ [inside] + Homocystine [inside] (rxn44010)
- H+ [outside] + Homocystine [outside] <=> H+ [inside] + Homocystine [inside] (rxn48166)
Consumed in:
- 2 GSH + Homocystine <=> Oxidized glutathione + 2 Homocysteine (rxn00956, EC 1.8.4.1)
- 2 HCN + Homocystine <=> H+ + Homocysteine + Thiocyanate + 2-Amino-4-cyanobutanoic acid (rxn02648, EC 4.2.1.-)